2,4-dinitrotoluene degradation

Organisms with evidence: Burkholderia sp. DNT, Bacillus subtilis subsp. subtilis str. 168
Source: MetaCyc
The source copy stores no step order; order and directions below are inferred from shared metabolites.

Identifier: PWY-5642
Pathway class: Dinitrotoluene Degradation
Expected taxonomic range: Bacteria
Key reactions: 2,4-dinitrotoluene dioxygenase

Reaction steps:
1. 2,4-dinitrotoluene + oxygen + NADH => 4-methyl-5-nitrocatechol + NAD+ + nitrite (EC 1.14.12.24; RXN-8820)
   enzyme: 2,4-dinitrotoluene dioxygenase [Burkholderia sp. DNT], encoded by dntAa (Q5BM20) + dntAb (Q6QUY4) + dntAd (Q6QUY3) + dntAc (Q45695); cofactors: a Rieske [2Fe-2S] iron-sulfur cluster
2. 4-methyl-5-nitrocatechol + oxygen + NAD(P)H => H+ + 2-hydroxy-5-methylquinone + NAD(P)+ + nitrite + H2O (EC 1.14.13.210; RXN-8821)
   enzyme: 4-methyl-5-nitrocatechol monooxygenase [Burkholderia sp. DNT], encoded by dntB (Q2PWU9); cofactors: FAD
3. 2 H+ + 2-hydroxy-5-methylquinone + NADH => 2,4,5-trihydroxytoluene + NAD+ (RXN-8822)
   no enzyme is linked to this step in the database
4. 2,4,5-trihydroxytoluene + oxygen => H+ + 2,4-dihydroxy-5-methyl-6-oxohexa-2,4-dienoate (EC 1.13.11.-; RXN-8823)
   enzyme: 2,4,5-trihydroxytoluene dioxygenase [Burkholderia sp. DNT], encoded by dntD (O87474); activated by Fe2+ (allosteric)
5. 2,4-dihydroxy-5-methyl-6-oxohexa-2,4-dienoate => 4-hydroxy-2-keto-5-methyl-6-oxo-3-hexenoate + H+ (EC 5.3.2.-; RXN-17165)
   enzyme: 2,4-dihydroxy-5-methyl-6-oxohexa-2,4-dienoate isomerase, encoded by dntG (Q8VUC7); cofactors: Ca2+
6. 4-hydroxy-2-keto-5-methyl-6-oxo-3-hexenoate + H2O => methylmalonate semialdehyde + pyruvate (EC 3.7.1.-; RXN-8824)
   enzyme: 4-hydroxy-2-keto-5-methyl-6-oxo-3-hexenoate hydrolase, encoded by dntG (Q8VUC7); cofactors: Ca2+
7. methylmalonate semialdehyde + coenzyme A + NAD+ + H2O => propanoyl-CoA + hydrogencarbonate + NADH + H+ (EC 1.2.1.27; 1.2.1.27-RXN)
   enzyme: methylmalonate-semialdehyde dehydrogenase [Bacillus subtilis], encoded by mmsA (BSU39760)

Genes (8): dntAa, dntAb, dntAd, dntAc, dntB, dntD, dntG, mmsA
